1-5-L-Arabinooligosaccharides (cpd21759) in ModelSEED biochemistry

formula C30H48O25R2, charge 0; SMILES *OC[C@@H]1O[C@@H](OC[C@@H]2O[C@@H](OC[C@@H]3O[C@@H](OC[C@@H]4O[C@@H](OC[C@@H]5O[C@@H](OC[C@@H]6O[C@@H](O*)[C@H](O)[C@H]6O)[C@H](O)[C@H]5O)[C@H](O)[C@H]4O)[C@H](O)[C@H]3O)[C@H](O)[C@H]2O)[C@H](O)[C@H]1O

Synonyms: a (1->5)-alpha-L-arabinan; an alpha(1,5)-L-arabinan

MetaCyc 1-5-L-Arabinooligosaccharides

Formed in:
- H2O + L-Arabinans <=> 1-5-L-Arabinooligosaccharides (rxn18012, EC 3.2.1.99)
- H2O + Alpha-1-3-Branched-Arabinans <=> alpha-L-Arabinose + 1-5-L-Arabinooligosaccharides (rxn45569)
- L-Arabinans <=> 1-5-L-Arabinooligosaccharides (rxn47786)
Consumed in:
- H2O + 1-5-L-Arabinooligosaccharides <=> alpha-L-Arabinose (rxn17972, EC 3.2.1.55)
- 1-5-L-Arabinooligosaccharides <=> alpha-L-Arabinose (rxn46038)